a 3beta-hydroxy-Delta(5)-steroid + NADP(+) = a 3-oxo-Delta(5)-steroid + NADPH + H(+)
Rhea reaction RHEA:56880

Left side:
- a 3beta-hydroxy-Delta(5)-steroid [3β-hydroxy-Δ5-steroid]: CHEBI:1722; formula C19H29OR, charge 0; SMILES *C1CCC2C3CC=C4C[C@@H](O)CCC4(C)C3CCC12C
- NADP(+) [NADP(3−)]: CHEBI:58349; formula C21H25N7O17P3, charge -3; SMILES NC(=O)c1ccc[n+]([C@@H]2O[C@H](COP(=O)([O-])OP(=O)([O-])OC[C@H]3O[C@@H](n4cnc5c(N)ncnc54)[C@H](OP(=O)([O-])[O-])[C@@H]3O)[C@@H](O)[C@H]2O)c1
Right side:
- a 3-oxo-Delta(5)-steroid [3-oxo-Δ5-steroid]: CHEBI:47907; formula C19H27OR, charge 0; SMILES *C1CCC2C3CC=C4CC(=O)CCC4(C)C3CCC12C
- NADPH [NADPH(4−)]: CHEBI:57783; formula C21H26N7O17P3, charge -4; SMILES NC(=O)C1=CN([C@@H]2O[C@H](COP(=O)([O-])OP(=O)([O-])OC[C@H]3O[C@@H](n4cnc5c(N)ncnc54)[C@H](OP(=O)([O-])[O-])[C@@H]3O)[C@@H](O)[C@H]2O)C=CC1
- H(+) [hydron]: CHEBI:15378; formula H, charge 1; SMILES [H+]
Reaction SMILES (left to right): *C1CCC2C3CC=C4C[C@@H](O)CCC4(C)C3CCC12C.NC(=O)C1=CC=C[N+]([C@@H]2O[C@H](COP(=O)([O-])OP(=O)([O-])OC[C@H]3O[C@@H](N4C=NC5=C4N=CN=C5N)[C@H](OP(=O)([O-])[O-])[C@@H]3O)[C@@H](O)[C@H]2O)=C1>>*C1CCC2C3CC=C4CC(=O)CCC4(C)C3CCC12C.NC(=O)C1=CN([C@@H]2O[C@H](COP(=O)([O-])OP(=O)([O-])OC[C@H]3O[C@@H](N4C=NC5=C4N=CN=C5N)[C@H](OP(=O)([O-])[O-])[C@@H]3O)[C@@H](O)[C@H]2O)C=CC1.[H+]
Status: approved, chemically balanced.
Gene Ontology function: GO:0000253 3-beta-hydroxysteroid 3-dehydrogenase (NADP+) activity
Cross-references: MetaCyc RXN-13686
Specific form of: a 3beta-hydroxysteroid + NADP(+) = a 3-oxosteroid + NADPH + H(+) (RHEA:34787)

Literature: PMID:7491113, PMID:8547173, PMID:8145763
